TMEM176A (Homo sapiens): relations recorded in Comparative Toxicogenomics Database

TMEM176A is affected by N-methyl-4-phenylpyridinium [PMID 24810058]; O-methyleugenol [PMID 32234424]; S-(1,2-dichlorovinyl)-L-cysteine [PMID 35811015]; Vitamin E [PMID 19244175]; aflatoxin B1 [PMID 20106945, 22100608, 27153756]; atrazine [PMID 22378314]; benzo[a]pyrene [PMID 20106945, 32234424]; calcitriol [PMID 26485663]; cyclosporin A [PMID 20106945, 27989131]; fonofos [PMID 22847954]; nickel atom [PMID 25583101]; paracetamol [PMID 29067470, 33387578]; parathion [PMID 22847954]; perfluorononanoic acid [PMID 32588087]; rotenone [PMID 28374803, 29955902]; terbufos [PMID 22847954]; triclosan [PMID 30510588]; valproic acid [PMID 29154799].